Caption: The BRAFV600E oncoprotein elicits dramatically an increased kinase activity and activates phospho-ERK1/2. This oncoprotein is constitutively active and does not require RAS signaling. The BRAFV600E -activated phospho-ERK1/2 pathway is able to transform normal thyroid cells (NT) to thyroid cancer cells (TC). It up-regulates some extracellular matrix (ECM) non-cellular components (i.e. Thrombospondin-1 (TSP-1), Fibronectin) and cellular trans-membrane receptors (e.g. integrins), which together may increase the levels of phospho-ERK1/2 through a positive feedback driven by TSP-1. These pathological processes trigger ECM remodeling and determines tumor cell invasion into the lymphatic (LV) and/or blood vessels (BV) through basement membrane causing thyroid cancer progression.
Paper: BRAFV600E and microenvironment in thyroid cancer: a functional link to drive cancer progression. Carmelo Nucera, et al. Cancer Res. ;71(7):2417-2422. PMC3913061, F1
Pathway figure: BRAFV600E and microenvironment in thyroid cancer: a functional link to drive cancer progression
